iKS1317 (BioModels BIOMD0000001087): Valine, leucine and isoleucine degradation
Organism: an unnamed organism
27 reactions and 44 genes.
The model assigns no subsystems; reactions are grouped by the KEGG pathway of their KEGG reaction, so a group may be only a fragment of its pathway.

1. methylmalonyl-CoA mutase (MMM), EC 5.4.99.2
   Succinyl-CoA <-> (R)-Methylmalonyl-CoA  (cytoplasm)
   Genes: (SCO4800 or SC3D9.01 [SCO6833]) and (SCO4869 or mutA [SCO6832] or SCO4515)

2. methylmalonyl-CoA epimerase (MME), EC 5.1.99.1
   (R)-Methylmalonyl-CoA <-> (S)-Methylmalonyl-CoA  (cytoplasm)
   Genes: SC8F4.02c [SCO5398]

3. 3-hydroxyacyl-CoA dehydratase (3-hydroxyisobutyryl-CoA) (ECOAH12), EC 4.2.1.17
   2-Methylprop-2-enoyl-CoA + H2O -> (S)-3-Hydroxyisobutyryl-CoA  (cytoplasm)
   Genes: SCD10.16 [SCO4384] or SC5F2A.15 [SCO6732]

4. 3-hydroxyisobutyryl-CoA hydrolase (3HBCOAHL), EC 3.1.2.4
   (S)-3-Hydroxyisobutyryl-CoA + H2O <-> (S)-3-Hydroxyisobutyrate + CoA + H+  (cytoplasm)

5. 3-hydroxyisobutyrate dehydrogenase (HIBD), EC 1.1.1.31
   (S)-3-Hydroxyisobutyrate + NAD+ <-> H+ + (S)-Methylmalonate semialdehyde + NADH  (cytoplasm)
   Genes: SCM1.40c [SCO0907]

6. methylmalonate-semialdehyde dehydrogenase (methymalonate semialdehyde) (MMTSAO), EC 1.2.1.27
   CoA + (S)-Methylmalonate semialdehyde + NAD+ -> CO2 + NADH + Propanoyl-CoA  (cytoplasm)
   Genes: SCO2726

7. propionyl-CoA carboxylase (PPCOAC), EC 6.4.1.3
   ATP + Bicarbonate + Propanoyl-CoA -> ADP + H+ + (S)-Methylmalonyl-CoA + Phosphate  (cytoplasm)
   Genes: (SCO2776 and SCO2777) or (SCD10.12 [SCO4380] and SCD10.13 [SCO4381]) or ((SCO4921 or SCO6271) and (SCK13.17c [SCO4925] and SCO4926))

8. acetyl-CoA C-acetyltransferase (MACCOAT), EC 2.3.1.9, 2.3.1.16
   2-Methyl-3-acetoacetyl-CoA + CoA <-> Acetyl-CoA + Propanoyl-CoA  (cytoplasm)
   Genes: SCE25.20 [SCO3079] or SCD35.09 [SCO4502] or SC8F4.03 [SCO5399] or SC5F2A.14 [SCO6731] or SC6A5.37 [SCO6788] or 2SCG61.06c [SCO1324] or SC1C3.15c [SCO6027] or SCO6701 or pcaF [SCO6967]

9. acetyl-CoA C-acetyltransferase (ACACT1r), EC 2.3.1.9
   2 Acetyl-CoA <-> Acetoacetyl-CoA + CoA  (cytoplasm)
   Genes: SCE25.20 [SCO3079] or SCD35.09 [SCO4502] or SC8F4.03 [SCO5399] or SC5F2A.14 [SCO6731] or SC6A5.37 [SCO6788]

10. Aldehyde dehydrogenase (NAD+) (ALDH), EC 1.2.1.3
   H2O + (S)-Methylmalonate semialdehyde + NAD+ -> 2 H+ + Methylmalonate + NADH  (cytoplasm)
   Genes: SCI30A.27c [SCO1706] or SCE9.27c [SCO3420] or SCK13.05c [SCO4913] or SC5H4.03 [SCO5679]

11. isoleucine transaminase (ILETA), EC 2.6.1.42
   (S)-3-Methyl-2-oxopentanoate + L-Glutamate -> 2-Oxoglutarate + L-Isoleucine  (cytoplasm)
   Genes: SCL11.02c [SCO1546] or ilvE [SCO5523]

12. 3-methyl-2-oxobutanoate dehydrogenase (lipoamide) (VOR3b), EC 1.2.7.7
   (S)-3-Methyl-2-oxopentanoate + CoA + 2 Oxidized ferredoxin -> 2-Methylbutanoyl-CoA + CO2 + 2 Reduced ferredoxin + H+  (cytoplasm)

13. Butyryl-CoA dehydrogenase (MBCOA2), EC 1.3.8.7, 1.3.99.12
   2-Methylbutanoyl-CoA + Menaquinone 9 -> trans-2-Methylbut-2-enoyl-CoA + Menaquinol 9  (cytoplasm)
   Genes: SCI30A.11 [SCO1690] or SCO2774 or SCO6787 or SCO2779

14. 2-Methylprop-2-enoyl-CoA (2-Methylbut-2-enoyl-CoA) (ECOAH9ir), EC 4.2.1.17
   trans-2-Methylbut-2-enoyl-CoA + H2O -> (S)-3-Hydroxy-2-methylbutyryl-CoA  (cytoplasm)
   Genes: SCD10.16 [SCO4384] or SC5F2A.15 [SCO6732]

15. 3-hydroxyacyl-CoA dehydrogenase (2-Methylacetoacetyl-CoA) (HACD9), EC 1.1.1.35
   (S)-3-Hydroxy-2-methylbutyryl-CoA + NAD+ <-> 2-Methyl-3-acetoacetyl-CoA + H+ + NADH  (cytoplasm)
   Genes: SC5F2A.15 [SCO6732]

16. enzyme N6-(dihydrolipoyl)lysine:NAD+ oxidoreductase (EN6LNOR), EC 1.8.1.4
   Enzyme N6-(dihydrolipoyl)lysine + NAD+ <-> Enzyme N6-(lipoyl)lysine + NADH  (cytoplasm)
   Genes: SCM1.17c [SCO0884] or SCO2180 or SCK13.11 [SCO4919]

17. acyl-CoA dehydrogenase (Isovaleryl-CoA) (MBCOAi), EC 1.3.8.7
   FAD + Isovaleryl-CoA -> 3-Methylbut-2-enoyl-CoA + FADH2  (cytoplasm)
   Genes: SCI30A.11 [SCO1690] or SCO2774 or SCO6787

18. methylcrotonoyl-CoA carboxylase (MCCC), EC 6.4.1.4
   3-Methylbut-2-enoyl-CoA + ATP + Bicarbonate -> 3-Methylglutaconyl-CoA + ADP + H+ + Phosphate  (cytoplasm)
   Genes: SCO2776 and SCO2777

19. methylglutaconyl-CoA hydratase (MGCH), EC 4.2.1.18
   3-Methylglutaconyl-CoA + H2O <-> Hydroxymethylglutaryl-CoA  (cytoplasm)

20. hydroxymethylglutaryl-CoA lyase (HMGL), EC 4.1.3.4
   Hydroxymethylglutaryl-CoA -> Acetoacetate + Acetyl-CoA  (cytoplasm)
   Genes: SCO2778

21. 3-oxoacid CoA-transferase (Succinyl-CoA: acetoacetate) (OCOAT1), EC 2.8.3.5
   Acetoacetate + Succinyl-CoA -> Acetoacetyl-CoA + Succinate  (cytoplasm)
   Genes: SCO6702 and SCO6703

22. leucine transaminase (LEUTA), EC 2.6.1.42
   4-Methyl-2-oxopentanoate + L-Glutamate -> 2-Oxoglutarate + L-Leucine  (cytoplasm)
   Genes: SCL11.02c [SCO1546] or ilvE [SCO5523]

23. L-leucine:NAD+ oxidoreductase (deaminating) (LLEUDr), EC 1.4.1.9
   H2O + L-Leucine + NAD+ -> 4-Methyl-2-oxopentanoate + H+ + NADH + Ammonium  (cytoplasm)
   Genes: SCO4089

24. 3-methyl-2-oxobutanoate dehydrogenase (lipoamide) (VOR1b), EC 1.2.7.7
   4-Methyl-2-oxopentanoate + CoA + 2 Oxidized ferredoxin -> CO2 + 2 Reduced ferredoxin + H+ + Isovaleryl-CoA  (cytoplasm)

25. valine dehydrogenase (NAD, irreversible) (VALDHr), EC 1.4.1.23
   H2O + NAD+ + L-Valine -> 3-Methyl-2-oxobutanoate + H+ + NADH + Ammonium  (cytoplasm)
   Genes: SCO4089

26. valine transaminase (VALTA), EC 2.6.1.42
   3-Methyl-2-oxobutanoate + L-Glutamate -> 2-Oxoglutarate + L-Valine  (cytoplasm)
   Genes: SCL11.02c [SCO1546] or ilvE [SCO5523]

27. 3-methyl-2-oxobutanoate dehydrogenase (lipoamide) (VOR2b), EC 1.2.7.7
   3-Methyl-2-oxobutanoate + CoA + 2 Oxidized ferredoxin -> CO2 + 2 Reduced ferredoxin + H+ + Isobutyryl-CoA  (cytoplasm)